Organism: Mus musculus

Receptors in cell-cell communication lists:
Tnfrsf11a (Tumor necrosis factor receptor superfamily member 11A): listed by Baccin 2020, Cain 2020, CellChatDB v2, CellTalkDB, ConnectomeDB2025, Ding 2016, LIANA mouse consensus, NicheNet v1, OmniPath ligrecextra, Skelly 2018, Yuzwa 2016; RANKL signalling; secreted signaling; KEGG: mmu04060; stimulation; Cytokine; both ligand; curators' verdict: not expressed; PMID 11581298, 9367155, 15110169, 14741739, 12897775, 20483727, 11239407, 9520411, 23333834
Tnfrsf11b (Tumor necrosis factor receptor superfamily member 11B): listed by Baccin 2020, Cain 2020, CellChatDB v2, CellTalkDB, LIANA mouse consensus, NicheNet v1, OmniPath ligrecextra, Skelly 2018, Yuzwa 2016; RANKL signalling; secreted signaling; KEGG: mmu04060; stimulation; Cytokine; both ligand; curators' verdict: correct; PMID 11733492, 22664871, 9520411, 12221720, 9568710, 14741739, 11239407
Lgr4 (Leucine-rich repeat-containing G protein-coupled receptor 4): listed by CellTalkDB, ConnectomeDB2025, LIANA mouse consensus; PMID 27064449
Itga2b (Integrin alpha-IIb): listed by CellTalkDB; PMID 27010197
Traf2 (TNF receptor-associated factor 2): listed by NicheNet v1; predicted

Ligand: Tnfsf11
Protein name: Tumor necrosis factor ligand superfamily member 11